D-olivose (cpd23142) in ModelSEED biochemistry

formula C6H12O4, charge 0, mass 148.0; SMILES C[C@H]1OC(O)C[C@@H](O)[C@@H]1O; InChIKey FDWRIIDFYSUTDP-DUVQVXGLSA-N

Synonyms: 2,6-dideoxy-D-glucose; 2-deoxy-D-rhamnose; D-canarose

MetaCyc CPD-11913, D-Olivose

Formed in:
- H2O [inside] + ATP [inside] + D-olivose [outside] => ADP [inside] + Phosphate [inside] + H+ [inside] + D-olivose [inside] (rxn18387, EC 3.6.3.17)